MNXR159599: Formation of Methyl-Succinate

Reaction: (2S)-methylsuccinyl-CoA (MNXM1105876) + H(+) (MNXM1) + H2O (WATER) = 2-methylbutanedioic acid (MNXM1368689) + CoA (MNXM727276)
Mass and charge balanced.
Compounds:
- (2S)-methylsuccinyl-CoA (MNXM1105876; chebi:84866), C26H37N7O19P3S, charge -5, SMILES C[C@@H](CC(=O)[O-])C(=O)SCCNC(=O)CCNC(=O)[C@H](O)C(C)(C)COP(=O)([O-])OP(=O)([O-])OC[C@H]1O[C@@H](N2C=NC3=C2N=CN=C3N)[C@H](O)[C@@H]1OP(=O)([O-])[O-]
- H(+) (MNXM1; mnx:PROTON), H, charge 1, SMILES [H+]
- H2O (WATER; mnx:WATER), H2O, charge 0, SMILES [H]O[H]
- 2-methylbutanedioic acid (MNXM1368689; chebi:91315), C5H8O4, charge 0, SMILES CC(CC(=O)O)C(=O)O
- CoA (MNXM727276; chebi:57287), C21H32N7O16P3S, charge -4, SMILES CC(C)(COP(=O)([O-])OP(=O)([O-])OC[C@H]1O[C@@H](N2C=NC3=C2N=CN=C3N)[C@H](O)[C@@H]1OP(=O)([O-])[O-])[C@@H](O)C(=O)NCCC(=O)NCCS

The same reaction in each source database:
- BiGG METHSUCC (Formation of Methyl-Succinate): Coenzyme A + H+ + Methyl-Succinate = H2O H2O + Methyl-Succinyl Coenzyme A
- VMH METHSUCC: Water + Methyl-Succinyl Coenzyme A => h + Coenzyme A + Methyl-Succinate
